MNXR135602: reaction in the MetaNetX namespace

Reaction: Thermocryptoxanthin-13 (MNXM1367300) = thermozeaxanthin-15 (MNXM1372553)
Not balanced or not checked.
Compounds:
- Thermocryptoxanthin-13 (MNXM1367300; seedM:cpd14678), C59H90O7, charge 0, SMILES CC1=C(/C=C/C(C)=C/C=C/C(C)=C/C=C/C=C(C)/C=C/C=C(C)/C=C/C2=C(C)C[C@@H](OC3O[C@H](COC(=O)CCCCCCCCCC(C)C)[C@@H](O)[C@H](O)[C@H]3O)CC2(C)C)C(C)(C)CCC1
- thermozeaxanthin-15 (MNXM1372553; metacycM:CPD-19672), C61H94O8, charge 0, SMILES CC1=C(/C=C/C(C)=C/C=C/C(C)=C/C=C/C=C(C)/C=C/C=C(C)/C=C/C2=C(C)C[C@@H](OC3O[C@H](COC(=O)CCCCCCCCCCCC(C)C)[C@@H](O)[C@H](O)[C@H]3O)CC2(C)C)C(C)(C)C[C@H](O)C1

The same reaction in each source database:
- ModelSEED rxn07420: Thermocryptoxanthin-13 = Thermozeaxanthin-15
